Silver protein (JP18)
KEGG drug D03344
Also called: Silver protein, mild; Silver protein (TN)

## Efficacy
- Antibacterial, Anti-inflammatory, Astringent

## Classification
- Drugs listed in the Japanese Pharmacopoeia > Chemicals

## Cross-references
- CAS: 9015-51-4
- PubChem: 17397494
